Meristem boundary, ears
Zea mays, GreenCells

Tissue: ears

Published markers (1):
- Zm00001d022488:  -; https://doi.org/10.1016/j.devcel.2020.12.015
